1-O-(1Z-alkenyl)-2-acyl-sn-glycero-3-phosphocholine
===================================================

SwissLipids class SLM:000047888.
Abbreviation: PC(P-O)
Synonyms: Phosphatidylcholine (P-)
Parent class: 1-O-(alk-1-enyl)-2-acyl-glycero-3-phosphocholine
Formula: C11H20NO7PR2
SMILES: C[N+](C)(C)CCOP([O-])(=O)OC[C@@H](COC=C/[*])OC([*])=O
ChEBI: CHEBI:77286
Lipid structures in the class: 1515